Pathway figure: Schematic diagram illustrating the role of miR-223-3p on NLRP3 inflammasome signaling pathway in LPS-induced HTR8/SVneo cells
Paper: MicroRNA-223-3p downregulates the inflammatory response in preeclampsia placenta via targeting NLRP3. Xueqiong Liu, et al. BMC Pregnancy Childbirth. 2024;24(NA). PMC10918892, F5
Text mining of the figure suggests these Homo sapiens genes: TLR4, MYD88, NLRP3, GSDMD

Caption: Schematic diagram illustrating the role of miR-223-3p on NLRP3 inflammasome signaling pathway in LPS-induced HTR8/SVneo cells. miR-223-3p inhibits the activation of NLRP3 inflammasomes, pyrolysis and the secretion of downstream inflammatory factors in LPS- induced HTR8/SVneo cells
